MIBiG BGC0000435: syringafactin A, syringafactin B, syringafactin C, syringafactin D and 2 more

Organism: Pseudomonas syringae pv. tomato str. DC3000 (NCBI taxon 223283)
Biosynthetic class: NRPS, Type I
Locus: AE016853.1, positions 3151815-3184002
Annotation: completeness unknown, quality questionable.

Compounds
- syringafactin A: C54H99N9O13, 1081.7362 Da; class Lipopeptide; SMILES CCCCCCCC(O)CC(=O)NC(CC(C)C)C(=O)NC(CC(C)C)C(=O)NC(CCC(N)=O)C(=O)NC(CC(C)C)C(=O)NC(C(=O)NC(C(=O)NC(CC(C)C)C(=O)NC(CC(C)C)C(=O)O)C(C)C)C(C)O; database ids npatlas:NPA032805
- syringafactin B: C55H101N9O13, 1095.7519 Da; class Lipopeptide; SMILES CCCCCCCC(O)CC(=O)NC(CC(C)C)C(=O)NC(CC(C)C)C(=O)NC(CCC(N)=O)C(=O)NC(CC(C)C)C(=O)NC(C(=O)NC(CC(C)C)C(=O)NC(CC(C)C)C(=O)NC(CC(C)C)C(=O)O)C(C)O; database ids npatlas:NPA032807
- syringafactin C: C55H101N9O13, 1095.7519 Da; class Lipopeptide; SMILES CCCCCCCC(O)CC(=O)NC(CC(C)C)C(=O)NC(CC(C)C)C(=O)NC(CCC(N)=O)C(=O)NC(CC(C)C)C(=O)NC(C(=O)NC(C(=O)NC(CC(C)C)C(=O)NC(CC(C)C)C(=O)O)C(C)CC)C(C)O; database ids npatlas:NPA032806
- syringafactin D: C56H103N9O13, 1109.7675 Da; class Lipopeptide; SMILES CCCCCCCCCC(O)CC(=O)NC(CC(C)C)C(=O)NC(CC(C)C)C(=O)NC(CCC(N)=O)C(=O)NC(CC(C)C)C(=O)NC(C(=O)NC(C(=O)NC(CC(C)C)C(=O)NC(CC(C)C)C(=O)O)C(C)C)C(C)O; database ids npatlas:NPA032808
- syringafactin E: C57H105N9O13, 1123.7832 Da; class Lipopeptide; SMILES CCCCCCCCCC(O)CC(=O)NC(CC(C)C)C(=O)NC(CC(C)C)C(=O)NC(CCC(N)=O)C(=O)NC(CC(C)C)C(=O)NC(C(=O)NC(CC(C)C)C(=O)NC(CC(C)C)C(=O)NC(CC(C)C)C(=O)O)C(C)O; database ids npatlas:NPA032809
- syringafactin F: C57H105N9O13, 1123.7832 Da; class Lipopeptide; SMILES CCCCCCCCCC(O)CC(=O)NC(CC(C)C)C(=O)NC(CC(C)C)C(=O)NC(CCC(N)=O)C(=O)NC(CC(C)C)C(=O)NC(C(=O)NC(C(=O)NC(CC(C)C)C(=O)NC(CC(C)C)C(=O)O)C(C)CC)C(C)O; database ids npatlas:NPA032810

Assembly line
Modules named Unk have no recorded position, so they may be out of order or listed twice.
Module Unk01 on syfA (NRPS type1): adenylation selecting leucine [Mass spectrometry; Structure-based inference]
Module Unk02 on syfA (NRPS type1): adenylation selecting leucine [Mass spectrometry; Structure-based inference]
Module Unk03 on syfA (NRPS type1): adenylation selecting glutamine [Mass spectrometry; Structure-based inference]
Module Unk04 on syfB (NRPS type1): adenylation selecting leucine [Mass spectrometry; Structure-based inference]
Module Unk05 on syfB (NRPS type1): adenylation selecting threonine [Mass spectrometry; Structure-based inference]
Module Unk06 on syfB (NRPS type1): adenylation selecting valine [Mass spectrometry; Structure-based inference]
Module Unk07 on syfB (NRPS type1): adenylation selecting leucine [Mass spectrometry; Structure-based inference]
Module Unk08 on syfB (NRPS type1): adenylation selecting leucine [Mass spectrometry; Structure-based inference]

Genes, in cluster order
- syrR (PSPTO_2828, AAO56327.1): transcriptional regulator SyrR
- syfA (PSPTO_2829, AAO56328.1): non-ribosomal peptide synthetase SyfA. predicted role: biosynthetic; domain order Condensation_Starter - AMP-binding - PCP - Condensation_Dual - AMP-binding - PCP - Condensation_Dual - AMP-binding - PCP
- syfB (PSPTO_2830, AAO56329.1): non-ribosomal peptide synthetase SyfB. predicted role: biosynthetic; domain order Condensation_Dual - AMP-binding - PCP - Condensation_LCL - AMP-binding - PCP - Condensation_Dual - AMP-binding - PCP - Condensation_LCL - AMP-binding - PCP - Condensation_Dual - AMP-binding - PCP - Thioesterase
- syfC (PSPTO_2831, AAO56330.1): syringafactin efflux protein SyfC. predicted role: transport
- syfD (PSPTO_2832, AAO56331.1): syringafactin efflux protein SyfD. predicted role: transport
- PSPTO_2833 (AAO56332.1): transcriptional regulator, LuxR family

References: PMID 17601782